Organism: Homo sapiens

Complexes listed under this subunit:
1. [this subunit] x2 [PDB; PDB:3hyg, PDB:3hy9, PDB:3hy7, PDB:3b8z, PDB:6yjm]

Subunit: ADAMTS5